# selenocysteine-specific elongation factor
KEGG ortholog K03833
Symbol: selB, EEFSEC

## Diseases
  Neurodevelopmental disorder with structural brain abnormalities (H02470)

## Functional classification
  KEGG Orthology (KO) > Brite Hierarchies > Protein families: genetic information processing > Translation factors
  Translation factors > Eukaryotic type > Elongation factors
  Translation factors > Prokaryotic type > Elongation factors

## Genes in model organisms
  Homo sapiens (human): EEFSEC
  Mus musculus (house mouse): Eefsec
  Drosophila melanogaster (fruit fly): eEFSec
  Caenorhabditis elegans (nematode): efsc-1
  Escherichia coli K-12 MG1655: selB
  Rattus norvegicus (rat): Eefsec
  Danio rerio (zebrafish): eefsec
  Pseudomonas aeruginosa PAO1: selB

## Cross-references
  COG: COG3276
  GO: 0035368

## References
  Forchhammer K et al. Purification and biochemical characterization of SELB, a translation factor involved in selenoprotein synthesis. J Biol Chem 265:9346-50 (1990) PMID:2140572
  Fagegaltier D et al. Characterization of mSelB, a novel mammalian elongation factor for selenoprotein translation. EMBO J 19:4796-805 (2000) doi:10.1093/emboj/19.17.4796
